usnic acid biosynthetic gene cluster (FunBGCs FBGC00634)

Organism: Cladonia uncialis subsp. uncialis
Core enzymes: NR-PKS

Genes, in cluster order
- mpao (ANM86330.1; 517 aa, -): cytochrome P450 monooxygenase MPAO
- mpas (ANM86331.1; 2545 aa, +): polyketide synthase MPAS

References: PMID 26895859, doi:10.1016/j.funbio.2015.10.009